Glycerophospholipid metabolism in Rickettsia africae (strain ESF-5)

Class: Membrane lipid metabolism

Member: Glycerol-3-phosphate dehydrogenase [NAD(P)+], gene gpsA (RAF_ORF0573), UniProt C3PNH2, EC 1.1.1.94
  dihydroxyacetone phosphate + NADH + H(+) => sn-glycerol 3-phosphate + NAD(+) [RHEA:11092]
  dihydroxyacetone phosphate + NADPH + H(+) => sn-glycerol 3-phosphate + NADP(+) [RHEA:11096]
  Location: Cytoplasm
  Function: Catalyzes the reduction of the glycolytic intermediate dihydroxyacetone phosphate (DHAP) to sn-glycerol 3-phosphate (G3P), the key precursor for phospholipid synthesis.
  Evidence for the pathway: by sequence model
